# KRTAP8-1
Organism: Homo sapiens
Identifier: Q8IUC2
Protein name: Keratin-associated protein 8-1

Regulation collected from pathway and interaction resources:
- Binding partners, no direction known: DAZAP2 [HuRI, IntAct; PMID 25416956, 32296183]

Intercellular roles and location: intracellular